A biochemical reaction

Equation
2'-Hydroxybiochanin A + NADPH + H+ <=> Ferreirin + NADP+

Compounds
- NADPH (C00005, C21H30N7O17P3)
- NADP+ (C00006, C21H29N7O17P3)
- H+ (C00080, H)
- Ferreirin (C10419, C16H14O6)
- 2'-Hydroxybiochanin A (C12135, C16H12O6)

Substrate-product pairs
- NADPH / NADP+ (RC00001)
- Ferreirin / 2'-Hydroxybiochanin A (RC00805)

This reaction is ferreirin:NADP+ oxidoreductase.
KEGG reaction R06563

Enzymes
- 2'-hydroxyisoflavone reductase (EC 1.3.1.45)

Orthologs
- 2'-hydroxyisoflavone reductase (IFR, K05281)

Comment
- isoflavone reductase
